HMGB1P4 (Homo sapiens): relations recorded in Comparative Toxicogenomics Database

HMGB1P4 is affected by valproic acid [PMID 28001369].